Curated chemical-gene interactions, Comparative Toxicogenomics Database (part 4 of 4)
Organism: Homo sapiens

- [Coumestrol co-treated with the compound] results in decreased expression of SCCPDH mRNA (PMID 19167446)
- [Coumestrol co-treated with the compound] results in decreased expression of SELENOP mRNA (PMID 19167446)
- [Coumestrol co-treated with the compound] results in increased expression of SEPHS1 mRNA (PMID 19167446)
- [Coumestrol co-treated with the compound] results in decreased expression of SERINC5 mRNA (PMID 19167446)
- [Coumestrol co-treated with the compound] results in increased expression of SF1 mRNA (PMID 19167446)
- [Coumestrol co-treated with the compound] results in increased expression of SF3B3 mRNA (PMID 19167446)
- [Coumestrol co-treated with the compound] results in increased expression of SFN mRNA (PMID 19167446)
- [Coumestrol co-treated with the compound] results in increased expression of SFXN2 mRNA (PMID 19167446)
- [Coumestrol co-treated with the compound] results in decreased expression of SGCG mRNA (PMID 19167446)
- [Coumestrol co-treated with the compound] results in increased expression of SGK3 mRNA (PMID 19167446)
- [Coumestrol co-treated with the compound] results in increased expression of SGO1 mRNA (PMID 19167446)
- [Coumestrol co-treated with the compound] results in increased expression of SGO2 mRNA (PMID 19167446)
- [Coumestrol co-treated with the compound] results in decreased expression of SH3BGRL mRNA (PMID 19167446)
- [Coumestrol co-treated with the compound] results in decreased expression of SH3BP4 mRNA (PMID 19167446)
- [Coumestrol co-treated with the compound] results in decreased expression of SH3KBP1 mRNA (PMID 19167446)
- [Coumestrol co-treated with the compound] results in increased expression of SHCBP1 mRNA (PMID 19167446)
- [Coumestrol co-treated with the compound] results in decreased expression of SHISA2 mRNA (PMID 19167446)
- [Coumestrol co-treated with the compound] results in increased expression of SHMT1 mRNA (PMID 19167446)
- [Coumestrol co-treated with the compound] results in increased expression of SHMT2 mRNA (PMID 19167446)
- [Coumestrol co-treated with the compound] results in increased expression of SKA1 mRNA (PMID 19167446)
- [Coumestrol co-treated with the compound] results in increased expression of SKA2 mRNA (PMID 19167446)
- [Coumestrol co-treated with the compound] results in increased expression of SKA3 mRNA (PMID 19167446)
- [Coumestrol co-treated with the compound] results in increased expression of SKP2 mRNA (PMID 19167446)
- [Coumestrol co-treated with the compound] results in increased expression of SLBP mRNA (PMID 19167446)
- [Coumestrol co-treated with the compound] results in decreased expression of SLC12A2 mRNA (PMID 19167446)
- [Coumestrol co-treated with the compound] results in increased expression of SLC12A4 mRNA (PMID 19167446)
- [Coumestrol co-treated with the compound] results in decreased expression of SLC12A8 mRNA (PMID 19167446)
- [Coumestrol co-treated with the compound] results in increased expression of SLC1A4 mRNA (PMID 19167446)
- [Coumestrol co-treated with the compound] results in increased expression of SLC25A11 mRNA (PMID 19167446)
- [Coumestrol co-treated with the compound] results in increased expression of SLC25A39 mRNA (PMID 19167446)
- [Coumestrol co-treated with the compound] results in decreased expression of SLC26A11 mRNA (PMID 19167446)
- [Coumestrol co-treated with the compound] results in increased expression of SLC27A2 mRNA (PMID 19167446)
- [Coumestrol co-treated with the compound] results in increased expression of SLC27A3 mRNA (PMID 19167446)
- [Coumestrol co-treated with the compound] results in increased expression of SLC29A1 mRNA (PMID 19167446)
- [Coumestrol co-treated with the compound] results in increased expression of SLC2A4RG mRNA (PMID 19167446)
- [Coumestrol co-treated with the compound] results in decreased expression of SLC35D2 mRNA (PMID 19167446)
- [Coumestrol co-treated with the compound] results in increased expression of SLC37A4 mRNA (PMID 19167446)
- [Coumestrol co-treated with the compound] results in increased expression of SLC39A8 mRNA (PMID 19167446)
- [Coumestrol co-treated with the compound] results in increased expression of SLC6A14 mRNA (PMID 19167446)
- [Coumestrol co-treated with the compound] results in increased expression of SLC7A1 mRNA (PMID 19167446)
- [Coumestrol co-treated with the compound] results in decreased expression of SLC7A11 mRNA (PMID 19167446)
- [Coumestrol co-treated with the compound] results in increased expression of SLC7A5 mRNA (PMID 19167446)
- [Coumestrol co-treated with the compound] results in increased expression of SLF1 mRNA (PMID 19167446)
- [Coumestrol co-treated with the compound] results in decreased expression of SMAD2 mRNA (PMID 19167446)
- [Coumestrol co-treated with the compound] results in decreased expression of SMAD3 mRNA (PMID 19167446)
- [Coumestrol co-treated with the compound] results in increased expression of SMC1A mRNA (PMID 19167446)
- [Coumestrol co-treated with the compound] results in increased expression of SMC2 mRNA (PMID 19167446)
- [Coumestrol co-treated with the compound] results in increased expression of SMC4 mRNA (PMID 19167446)
- [Coumestrol co-treated with the compound] results in decreased expression of SMYD2 mRNA (PMID 19167446)
- [Coumestrol co-treated with the compound] results in decreased expression of SNHG7 mRNA (PMID 19167446)
- [Coumestrol co-treated with the compound] results in decreased expression of SNN mRNA (PMID 19167446)
- [Coumestrol co-treated with the compound] results in decreased expression of SNORA24 mRNA (PMID 19167446)
- [Coumestrol co-treated with the compound] results in decreased expression of SNORD52 mRNA (PMID 19167446)
- [Coumestrol co-treated with the compound] results in increased expression of SNRNP25 mRNA (PMID 19167446)
- [Coumestrol co-treated with the compound] results in increased expression of SNRPA1 mRNA (PMID 19167446)
- [Coumestrol co-treated with the compound] results in increased expression of SNRPB mRNA (PMID 19167446)
- [Coumestrol co-treated with the compound] results in increased expression of SNX10 mRNA (PMID 19167446)
- [Coumestrol co-treated with the compound] results in increased expression of SNX24 mRNA (PMID 19167446)
- [Coumestrol co-treated with the compound] results in decreased expression of SNX29 mRNA (PMID 19167446)
- [Coumestrol co-treated with the compound] results in decreased expression of SNX6 mRNA (PMID 19167446)
- [Coumestrol co-treated with the compound] results in decreased expression of SNX9 mRNA (PMID 19167446)
- [Coumestrol co-treated with the compound] results in decreased expression of SOCS2 mRNA (PMID 19167446)
- [Coumestrol co-treated with the compound] results in increased expression of SOX3 mRNA (PMID 19167446)
- [Coumestrol co-treated with the compound] results in decreased expression of SOX4 mRNA (PMID 19167446)
- [Coumestrol co-treated with the compound] results in decreased expression of SOX9 mRNA (PMID 19167446)
- [Coumestrol co-treated with the compound] results in increased expression of SPAG5 mRNA (PMID 19167446)
- [Coumestrol co-treated with the compound] results in decreased expression of SPATA7 mRNA (PMID 19167446)
- [Coumestrol co-treated with the compound] results in increased expression of SPC24 mRNA (PMID 19167446)
- [Coumestrol co-treated with the compound] results in increased expression of SPC25 mRNA (PMID 19167446)
- [Coumestrol co-treated with the compound] results in increased expression of SPDL1 mRNA (PMID 19167446)
- [Coumestrol co-treated with the compound] results in increased expression of SPIN4 mRNA (PMID 19167446)
- [Coumestrol co-treated with the compound] results in decreased expression of SPRED2 mRNA (PMID 19167446)
- [Coumestrol co-treated with the compound] results in decreased expression of SQOR mRNA (PMID 19167446)
- [Coumestrol co-treated with the compound] results in decreased expression of SQSTM1 mRNA (PMID 19167446)
- [Coumestrol co-treated with the compound] results in increased expression of SRD5A3 mRNA (PMID 19167446)
- [Coumestrol co-treated with the compound] results in decreased expression of SRI mRNA (PMID 19167446)
- [Coumestrol co-treated with the compound] results in increased expression of SRM mRNA (PMID 19167446)
- [Coumestrol co-treated with the compound] results in increased expression of SRPRB mRNA (PMID 19167446)
- [Coumestrol co-treated with the compound] results in increased expression of SRRT mRNA (PMID 19167446)
- [Coumestrol co-treated with the compound] results in increased expression of SRSF1 mRNA (PMID 19167446)
- [Coumestrol co-treated with the compound] results in decreased expression of SSBP2 mRNA (PMID 19167446)
- [Coumestrol co-treated with the compound] results in increased expression of SSRP1 mRNA (PMID 19167446)
- [Coumestrol co-treated with the compound] results in decreased expression of ST8SIA4 mRNA (PMID 19167446)
- [Coumestrol co-treated with the compound] results in increased expression of STIL mRNA (PMID 19167446)
- [Coumestrol co-treated with the compound] results in decreased expression of STK38L mRNA (PMID 19167446)
- [Coumestrol co-treated with the compound] results in increased expression of STMN1 mRNA (PMID 19167446)
- [Coumestrol co-treated with the compound] results in decreased expression of STON2 mRNA (PMID 19167446)
- [Coumestrol co-treated with the compound] results in decreased expression of STRN3 mRNA (PMID 19167446)
- [Coumestrol co-treated with the compound] results in decreased expression of STX3 mRNA (PMID 19167446)
- [Coumestrol co-treated with the compound] results in decreased expression of STX7 mRNA (PMID 19167446)
- [Coumestrol co-treated with the compound] results in increased expression of SULF2 mRNA (PMID 19167446)
- [Coumestrol co-treated with the compound] results in increased expression of SUPT16H mRNA (PMID 19167446)
- [Coumestrol co-treated with the compound] results in increased expression of SUV39H2 mRNA (PMID 19167446)
- [Coumestrol co-treated with the compound] results in decreased expression of SWAP70 mRNA (PMID 19167446)
- [Coumestrol co-treated with the compound] results in increased expression of SYCE2 mRNA (PMID 19167446)
- [Coumestrol co-treated with the compound] results in decreased expression of SYDE2 mRNA (PMID 19167446)
- [Coumestrol co-treated with the compound] results in decreased expression of SYNGR3 mRNA (PMID 19167446)
- [Coumestrol co-treated with the compound] results in decreased expression of SYTL2 mRNA (PMID 19167446)
- [Coumestrol co-treated with the compound] results in increased expression of SYTL4 mRNA (PMID 19167446)
- [Coumestrol co-treated with the compound] results in increased expression of SYTL5 mRNA (PMID 19167446)
- [Coumestrol co-treated with the compound] results in increased expression of TACC3 mRNA (PMID 19167446)
- [Coumestrol co-treated with the compound] results in decreased expression of TACSTD2 mRNA (PMID 19167446)
- [Coumestrol co-treated with the compound] results in increased expression of TAF5 mRNA (PMID 19167446)
- [Coumestrol co-treated with the compound] results in decreased expression of TANC2 mRNA (PMID 19167446)
- [Coumestrol co-treated with the compound] results in decreased expression of TAOK3 mRNA (PMID 19167446)
- [Coumestrol co-treated with the compound] results in increased expression of TARS2 mRNA (PMID 19167446)
- [Coumestrol co-treated with the compound] results in increased expression of TBCD mRNA (PMID 19167446)
- [Coumestrol co-treated with the compound] results in increased expression of TCF19 mRNA (PMID 19167446)
- [Coumestrol co-treated with the compound] results in decreased expression of TCF7L1 mRNA (PMID 19167446)
- [Coumestrol co-treated with the compound] results in increased expression of TDP1 mRNA (PMID 19167446)
- [Coumestrol co-treated with the compound] results in increased expression of TECR mRNA (PMID 19167446)
- [Coumestrol co-treated with the compound] results in increased expression of TEX30 mRNA (PMID 19167446)
- [Coumestrol co-treated with the compound] results in decreased expression of TFAP2C mRNA (PMID 19167446)
- [Coumestrol co-treated with the compound] results in increased expression of TFDP1 mRNA (PMID 19167446)
- [Coumestrol co-treated with the compound] results in increased expression of TFF1 mRNA (PMID 19167446)
- [Coumestrol co-treated with the compound] results in increased expression of TFF3 mRNA (PMID 19167446)
- [Coumestrol co-treated with the compound] results in decreased expression of TFPI mRNA (PMID 19167446)
- [Coumestrol co-treated with the compound] results in decreased expression of TGFB2 mRNA (PMID 19167446)
- [Coumestrol co-treated with the compound] results in decreased expression of TGFBR1 mRNA (PMID 19167446)
- [Coumestrol co-treated with the compound] results in decreased expression of TGIF1 mRNA (PMID 19167446)
- [Coumestrol co-treated with the compound] results in increased expression of TGIF2 mRNA (PMID 19167446)
- [Coumestrol co-treated with the compound] results in increased expression of THBS1 mRNA (PMID 19167446)
- [Coumestrol co-treated with the compound] results in increased expression of THEM6 mRNA (PMID 19167446)
- [Coumestrol co-treated with the compound] results in increased expression of THSD4 mRNA (PMID 19167446)
- [Coumestrol co-treated with the compound] results in increased expression of TICRR mRNA (PMID 19167446)
- [Coumestrol co-treated with the compound] results in decreased expression of TIGAR mRNA (PMID 19167446)
- [Coumestrol co-treated with the compound] results in increased expression of TIMELESS mRNA (PMID 19167446)
- [Coumestrol co-treated with the compound] results in decreased expression of TIMP2 mRNA (PMID 19167446)
- [Coumestrol co-treated with the compound] results in increased expression of TIPIN mRNA (PMID 19167446)
- [Coumestrol co-treated with the compound] results in increased expression of TK1 mRNA (PMID 19167446)
- [Coumestrol co-treated with the compound] results in increased expression of TKFC mRNA (PMID 19167446)
- [Coumestrol co-treated with the compound] results in decreased expression of TLE1 mRNA (PMID 19167446)
- [Coumestrol co-treated with the compound] results in decreased expression of TM4SF1 mRNA (PMID 19167446)
- [Coumestrol co-treated with the compound] results in decreased expression of TMCC1 mRNA (PMID 19167446)
- [Coumestrol co-treated with the compound] results in increased expression of TMED8 mRNA (PMID 19167446)
- [Coumestrol co-treated with the compound] results in increased expression of TMEM106C mRNA (PMID 19167446)
- [Coumestrol co-treated with the compound] results in increased expression of TMEM164 mRNA (PMID 19167446)
- [Coumestrol co-treated with the compound] results in increased expression of TMEM237 mRNA (PMID 19167446)
- [Coumestrol co-treated with the compound] results in increased expression of TMEM38B mRNA (PMID 19167446)
- [Coumestrol co-treated with the compound] results in decreased expression of TMEM45B mRNA (PMID 19167446)
- [Coumestrol co-treated with the compound] results in increased expression of TMEM64 mRNA (PMID 19167446)
- [Coumestrol co-treated with the compound] results in decreased expression of TMEM65 mRNA (PMID 19167446)
- [Coumestrol co-treated with the compound] results in increased expression of TMEM97 mRNA (PMID 19167446)
- [Coumestrol co-treated with the compound] results in increased expression of TMPO mRNA (PMID 19167446)
- [Coumestrol co-treated with the compound] results in increased expression of TMPRSS3 mRNA (PMID 19167446)
- [Coumestrol co-treated with the compound] results in increased expression of TMSB15A mRNA (PMID 19167446)
- [Coumestrol co-treated with the compound] results in increased expression of TMT1A mRNA (PMID 19167446)
- [Coumestrol co-treated with the compound] results in decreased expression of TMTC2 mRNA (PMID 19167446)
- [Coumestrol co-treated with the compound] results in decreased expression of TNFAIP1 mRNA (PMID 19167446)
- [Coumestrol co-treated with the compound] results in decreased expression of TNFRSF12A mRNA (PMID 19167446)
- [Coumestrol co-treated with the compound] results in decreased expression of TNFRSF21 mRNA (PMID 19167446)
- [Coumestrol co-treated with the compound] results in increased expression of TOP2A mRNA (PMID 19167446)
- [Coumestrol co-treated with the compound] results in increased expression of TOPBP1 mRNA (PMID 19167446)
- [Coumestrol co-treated with the compound] results in decreased expression of TP53INP1 mRNA (PMID 19167446)
- [Coumestrol co-treated with the compound] results in decreased expression of TPD52 mRNA (PMID 19167446)
- [Coumestrol co-treated with the compound] results in increased expression of TPD52L1 mRNA (PMID 19167446)
- [Coumestrol co-treated with the compound] results in increased expression of TPI1 mRNA (PMID 19167446)
- [Coumestrol co-treated with the compound] results in decreased expression of TPM1 mRNA (PMID 19167446)
- [Coumestrol co-treated with the compound] results in increased expression of TPX2 mRNA (PMID 19167446)
- [Coumestrol co-treated with the compound] results in decreased expression of TRERF1 mRNA (PMID 19167446)
- [Coumestrol co-treated with the compound] results in decreased expression of TRIB1 mRNA (PMID 19167446)
- [Coumestrol co-treated with the compound] results in increased expression of TRIM59 mRNA (PMID 19167446)
- [Coumestrol co-treated with the compound] results in increased expression of TRIP13 mRNA (PMID 19167446)
- [Coumestrol co-treated with the compound] results in decreased expression of TSC22D3 mRNA (PMID 19167446)
- [Coumestrol co-treated with the compound] results in increased expression of TSN mRNA (PMID 19167446)
- [Coumestrol co-treated with the compound] results in decreased expression of TSPAN31 mRNA (PMID 19167446)
- [Coumestrol co-treated with the compound] results in decreased expression of TSPYL1 mRNA (PMID 19167446)
- [Coumestrol co-treated with the compound] results in decreased expression of TTC39B mRNA (PMID 19167446)
- [Coumestrol co-treated with the compound] results in increased expression of TTK mRNA (PMID 19167446)
- [Coumestrol co-treated with the compound] results in increased expression of TUBA2 mRNA (PMID 19167446)
- [Coumestrol co-treated with the compound] results in increased expression of TUBB mRNA (PMID 19167446)
- [Coumestrol co-treated with the compound] results in decreased expression of TUBB2A mRNA (PMID 19167446)
- [Coumestrol co-treated with the compound] results in increased expression of TUBB4B mRNA (PMID 19167446)
- [Coumestrol co-treated with the compound] results in increased expression of TUBD1 mRNA (PMID 19167446)
- [Coumestrol co-treated with the compound] results in increased expression of TUBG1 mRNA (PMID 19167446)
- [Coumestrol co-treated with the compound] results in increased expression of TUBGCP4 mRNA (PMID 19167446)
- [Coumestrol co-treated with the compound] results in decreased expression of TUFT1 mRNA (PMID 19167446)
- [Coumestrol co-treated with the compound] results in decreased expression of TULP4 mRNA (PMID 19167446)
- [Coumestrol co-treated with the compound] results in decreased expression of TWIST1 mRNA (PMID 19167446)
- [Coumestrol co-treated with the compound] results in increased expression of TYMS mRNA (PMID 19167446)
- [Coumestrol co-treated with the compound] results in decreased expression of UBE2B mRNA (PMID 19167446)
- [Coumestrol co-treated with the compound] results in decreased expression of UBE2H mRNA (PMID 19167446)
- [Coumestrol co-treated with the compound] results in decreased expression of UBE2J1 mRNA (PMID 19167446)
- [Coumestrol co-treated with the compound] results in decreased expression of UBE2QL1 mRNA (PMID 19167446)
- [Coumestrol co-treated with the compound] results in increased expression of UBE2T mRNA (PMID 19167446)
- [Coumestrol co-treated with the compound] results in decreased expression of UBE2W mRNA (PMID 19167446)
- [Coumestrol co-treated with the compound] results in increased expression of UBR7 mRNA (PMID 19167446)
- [Coumestrol co-treated with the compound] results in increased expression of UCHL5 mRNA (PMID 19167446)
- [Coumestrol co-treated with the compound] results in increased expression of UCK2 mRNA (PMID 19167446)
- [Coumestrol co-treated with the compound] results in increased expression of UHRF1 mRNA (PMID 19167446)
- [Coumestrol co-treated with the compound] results in increased expression of UNG mRNA (PMID 19167446)
- [Coumestrol co-treated with the compound] results in increased expression of UPF3B mRNA (PMID 19167446)
- [Coumestrol co-treated with the compound] results in increased expression of USP1 mRNA (PMID 19167446)
- [Coumestrol co-treated with the compound] results in decreased expression of USP3 mRNA (PMID 19167446)
- [Coumestrol co-treated with the compound] results in decreased expression of UST mRNA (PMID 19167446)
- [Coumestrol co-treated with the compound] results in increased expression of VARS2 mRNA (PMID 19167446)
- the compound inhibits the reaction [Estradiol results in increased secretion of VEGFA protein] (PMID 17289903)
- [Coumestrol co-treated with the compound] results in decreased expression of VEGFA mRNA (PMID 19167446)
- [Coumestrol co-treated with the compound] results in increased expression of VKORC1 mRNA (PMID 19167446)
- [Coumestrol co-treated with the compound] results in increased expression of VRK1 mRNA (PMID 19167446)
- [Coumestrol co-treated with the compound] results in increased expression of WDHD1 mRNA (PMID 19167446)
- [Coumestrol co-treated with the compound] results in increased expression of WDR54 mRNA (PMID 19167446)
- [Coumestrol co-treated with the compound] results in increased expression of WDR76 mRNA (PMID 19167446)
- [Coumestrol co-treated with the compound] results in decreased expression of WIPI1 mRNA (PMID 19167446)
- [Coumestrol co-treated with the compound] results in increased expression of WIZ mRNA (PMID 19167446)
- [Coumestrol co-treated with the compound] results in decreased expression of YPEL2 mRNA (PMID 19167446)
- [Coumestrol co-treated with the compound] results in decreased expression of YPEL5 mRNA (PMID 19167446)
- [Coumestrol co-treated with the compound] results in increased expression of YWHAE mRNA (PMID 19167446)
- [Coumestrol co-treated with the compound] results in decreased expression of ZBTB26 mRNA (PMID 19167446)
- [Coumestrol co-treated with the compound] results in decreased expression of ZBTB4 mRNA (PMID 19167446)
- [Coumestrol co-treated with the compound] results in decreased expression of ZC2HC1A mRNA (PMID 19167446)
- [Coumestrol co-treated with the compound] results in decreased expression of ZC3H12A mRNA (PMID 19167446)
- [Coumestrol co-treated with the compound] results in decreased expression of ZDHHC7 mRNA (PMID 19167446)
- [Coumestrol co-treated with the compound] results in decreased expression of ZFAND2A mRNA (PMID 19167446)
- [Coumestrol co-treated with the compound] results in decreased expression of ZFYVE1 mRNA (PMID 19167446)
- [Coumestrol co-treated with the compound] results in decreased expression of ZKSCAN1 mRNA (PMID 19167446)
- [Coumestrol co-treated with the compound] results in decreased expression of ZMYM5 mRNA (PMID 19167446)
- [Coumestrol co-treated with the compound] results in decreased expression of ZNF277 mRNA (PMID 19167446)
- [Coumestrol co-treated with the compound] results in decreased expression of ZNF292 mRNA (PMID 19167446)
- [Coumestrol co-treated with the compound] results in decreased expression of ZNF354A mRNA (PMID 19167446)
- [Coumestrol co-treated with the compound] results in increased expression of ZNF367 mRNA (PMID 19167446)
- [Coumestrol co-treated with the compound] results in decreased expression of ZNF467 mRNA (PMID 19167446)
- [Coumestrol co-treated with the compound] results in decreased expression of ZNF641 mRNA (PMID 19167446)
- [Coumestrol co-treated with the compound] results in increased expression of ZNF703 mRNA (PMID 19167446)
- [Coumestrol co-treated with the compound] results in increased expression of ZNF718 mRNA (PMID 19167446)
- [Coumestrol co-treated with the compound] results in increased expression of ZWILCH mRNA (PMID 19167446)
- [Coumestrol co-treated with the compound] results in increased expression of ZWINT mRNA (PMID 19167446)
- [Coumestrol co-treated with the compound] results in decreased expression of ZXDB mRNA (PMID 19167446)

Effects on cell and tissue processes:
- [the compound results in increased cellular response to X-ray] which results in increased apoptotic process, in Breast, Cell Line, Tumor (PMID 27984132)
- [the compound results in increased cellular response to X-ray] which results in increased cellular response to DNA damage stimulus, in Breast, Cell Line, Tumor (PMID 27984132)
- the compound results in increased cellular response to X-ray, in Breast, Cell Line, Tumor (PMID 27984132)
- [the compound results in increased cellular response to X-ray] which results in increased micronucleus organization, in Breast, Cell Line, Tumor (PMID 27984132)
- [the compound results in increased cellular response to X-ray] which results in increased negative regulation of mitotic cell cycle, in Breast, Cell Line, Tumor (PMID 27984132)
- [the compound results in increased cellular response to X-ray] which results in increased programmed DNA elimination by chromosome breakage, in Breast, Cell Line, Tumor (PMID 27984132)
- the compound results in increased negative regulation of cell population proliferation, in MCF-7 Cells (PMID 22037685)
- the compound results in increased negative regulation of cell population proliferation, in Breast, Cell Line, Tumor (PMID 22037685)
- the compound results in increased negative regulation of inflammatory response to antigenic stimulus, in Neutrophils (PMID 29740324)
- the compound results in increased negative regulation of leukocyte cell-cell adhesion, in Neutrophils (PMID 29740324)
- the compound inhibits the reaction [Caffeine results in increased proton export across plasma membrane], in Stomach, Cell Line, Tumor (PMID 28525714)
- [Phenols results in increased abundance of the compound] which results in decreased thelarche, in Breast (PMID 26335517)
- the compound affects triglyceride metabolic process, in Serum (PMID 22421054)

Compound: 2,3-bis(3'-hydroxybenzyl)butyrolactone (MeSH C029497)
